A KEGG ortholog group

## Pathways
MicroRNAs in cancer (map05206)
Chemical carcinogenesis - receptor activation (map05207)

## Functional classification
KEGG Orthology (KO) > Brite Hierarchies > Protein families: signaling and cellular processes > Exosome
KEGG Orthology (KO) > Brite Hierarchies > RNA family > Non-coding RNAs
Exosome > Exosomal RNA > Exosomal RNA of ovarian cancer cells
Exosome > Exosomal RNA > Exosomal RNA of renal carcinoma cells
Exosome > Exosomal RNA > Exosomal RNA of other cancer cells
Non-coding RNAs > Other eukaryotic RNA > Micro RNA

The ortholog described above: microRNA 141
KEGG ortholog K17018
Symbol: MIR141

## Genes in model organisms
Homo sapiens (human): MIR141
Mus musculus (house mouse): Mir141
Rattus norvegicus (rat): Mir141

## References
Gonzales JC et al. Comparison of circulating MicroRNA 141 to circulating tumor cells, lactate dehydrogenase, and prostate-specific antigen for determining treatment response in patients with metastatic prostate cancer. Clin Genitourin Cancer 9:39-45 (2011) doi:10.1016/j.clgc.2011.05.008
Gao Y et al. The Roles of MicroRNA-141 in Human Cancers: From Diagnosis to Treatment. Cell Physiol Biochem 38:427-48 (2016) doi:10.1159/000438641
